MNXR134667: S-adenosyl-L-methionine:homoprotocatechuate O-methyltransferase

Reaction: S-adenosyl-L-homocysteine (MNXM1102167) + 3-Methoxy-4-hydroxyphenylacetate (MNXM14581) = S-adenosyl-L-methionine (MNXM1363767) + 3,4-dihydroxyphenylacetate (MNXM645)
Not balanced or not checked.

The same reaction in each source database:
- ModelSEED rxn04380 (S-adenosyl-L-methionine:homoprotocatechuate O-methyltransferase): S-Adenosyl-L-methionine + Homoprotocatechuate = S-Adenosyl-homocysteine + H+ + 3-Methoxy-4-hydroxyphenylacetate
